Type: protein
Organism: Homo sapiens

Curated causal relations that act on it:
1. QRICH1 (Transcriptional regulator QRICH1) increases the expression of [this protein] by transcriptional regulation.
  Evidence (PMID 33384352; Homo sapiens): QRICH1 promotes the expression of translation-related genes. our combined ChIP-seq and RNA-seq analyses identified that QRICH1 and ATF4 were enriched at the promoters of these specific tRNA synthetases, and that ER stress positively regulated their transcription (Fig. 4I). Together, these findings suggest that QRICH1 and ATF4 modulate tRNA metabolic processes to promote secreted protein synthesis during ER stress.

Regulated entity: FARSB
Identifier: Q9NSD9
Protein name: Phenylalanine--tRNA ligase beta subunit